CYP3A7 (Homo sapiens): relations recorded in Comparative Toxicogenomics Database
Pathway Commons computed the links between genes from records about chemicals. Many just mean that two genes share a chemical or a treatment in the cited papers.

CYP3A7 catalyses a step that follows the step catalysed by AKR1C3 [PMID 15845858, 19010312, 20036328]; ALPP [PMID 1495895, 15845858]; CYP11B2 [PMID 12783697, 15845858]; CYP17A1 [PMID 15562394, 15640159, 15666818, 15845858, 15934942, 15937338 and 4 more]; HSD17B1 [PMID 15845858, 15937338, 15985487, 16041241, 16054388]; HSD17B2 [PMID 2722762, 8099587, 9380738, 15579107, 15845858, 15937338 and 3 more]; HSD17B3 [PMID 2722762, 12429500, 15579107, 15845858, 17071532, 17158782]; HSD17B4 [PMID 15845858, 15937338, 15985487, 16041241, 16054388]; HSD3B1 [PMID 15845858, 16054388]; SLC22A8 [PMID 15985487, 16098483, 17255469, 33821626]; STS [PMID 2668275, 6957717, 10337002, 12038704, 15845858, 15937338 and 3 more].
CYP3A7 catalyses a step that precedes the step catalysed by ABCB1 [PMID 15290871, 15985487]; AKR1C3 [PMID 15985487, 19010312, 20036328]; CGB3 [PMID 15985487, 22429990]; CGB5 [PMID 15985487, 22429990]; CGB8 [PMID 15985487, 22429990]; CYP19A1 [PMID 9435150, 15985487, 16024248, 16030167, 16054388, 16569475 and 3 more]; CYP2C19 [PMID 9714305, 15985487]; CYP2C8 [PMID 28478157, 31629065]; CYP2C9 [PMID 28478157, 31629065]; CYP2D6 [PMID 28478157, 31629065]; CYP3A4 [PMID 28478157, 31629065]; FSHB [PMID 15985487, 17028438, 18535249, 29273543]; GSTA2 [PMID 28478157, 31629065]; GSTA4 [PMID 28478157, 31629065]; GSTM2 [PMID 28478157, 31629065]; GSTM4 [PMID 28478157, 31629065]; GSTP1 [PMID 28478157, 31629065]; HSD17B1 [PMID 15985487, 16054388, 18855374]; HSD17B12 [PMID 15985487, 16166196, 17280614, 17641292]; HSD17B2 [PMID 15985487, 16054388]; HSD17B4 [PMID 15985487, 16054388]; HSD17B7 [PMID 15985487, 16054388]; IGF2 [PMID 15985487, 24055520]; NQO1 [PMID 29281794, 31629065]; NQO2 [PMID 29281794, 31629065].
CYP3A7 catalyses a step that precedes the step catalysed by TGFB1 [PMID 15985487, 18635743].
CYP3A7 changes the state of ADH1B [PMID 20443640, 27464947]; ALDH1A1 [PMID 20443640, 27464947]; AR [PMID 12676605, 15985487, 33049310]; ASS1 [PMID 20443640, 27464947]; ATP5F1A [PMID 20443640, 27464947]; ATP5ME [PMID 20443640, 27464947]; BDH1 [PMID 20443640, 27464947]; BID [PMID 16243959, 20138029]; CA3 [PMID 20443640, 27464947]; CASP3 [PMID 16243959, 30871965, 31629065]; COX6A1 [PMID 20443640, 27464947]; COX6B1 [PMID 20443640, 27464947]; CYP19A1 [PMID 15985487, 16039845]; CYP1A1 [PMID 15985487, 27966929]; CYP1A2 [PMID 15985487, 16243959, 27966929, 32278787]; CYP1B1 [PMID 15985487, 19563207, 27966929]; CYP3A4 [PMID 15985487, 27966929]; ENO1 [PMID 20443640, 27464947]; ESR1 [PMID 9048584, 11162928, 11518614, 11944962, 12127041, 12598185 and 12 more]; ESR2 [PMID 11518614, 15985487, 16243959, 19913605, 22989670, 33049310]; FABP1 [PMID 20443640, 27464947]; FTL [PMID 20443640, 27464947]; GSTA1 [PMID 20443640, 27464947]; GSTM1 [PMID 20443640, 27464947]; NCOA1 [PMID 15985487, 23383871].
CYP3A7 changes the state of NR1I2 [PMID 15985487, 21291553, 33049310]; NRIP1 [PMID 15985487, 23383871]; PARP1 [PMID 16243959, 30871965]; PEBP1 [PMID 20443640, 27464947]; PTK2 [PMID 15985487, 16243959, 16699520, 22700542]; RGN [PMID 20443640, 27464947]; SHBG [PMID 15985487, 25349334]; THRB [PMID 15985487, 16243959, 18584933, 33049310]; TOP2A [PMID 16243959, 22218491]; UQCRB [PMID 20443640, 27464947].
CYP3A7 controls consumption of alfentanil [PMID 15557344]; all-trans-retinoic acid [PMID 16041241]; amodiaquine [PMID 31629065]; chlorpyrifos [PMID 17079358, 17110060]; dehydroepiandrosterone [PMID 15845858, 15937338, 15985487, 16041241]; dehydroepiandrosterone sulfate [PMID 15985487, 33821626]; dronedarone [PMID 29616291]; estrone [PMID 10337002, 12038704, 15985487]; fenthion [PMID 17110060]; helenalin [PMID 34989853]; imatinib methanesulfonate [PMID 20977456]; lapatinib [PMID 37788138]; malathion [PMID 17110060]; parathion [PMID 17079358, 17110060]; tacrolimus hydrate [PMID 15951320]; testosterone [PMID 2722762, 9644715, 11160876, 15548719, 15579107, 15845858]; thalidomide [PMID 20443640].
CYP3A7 controls expression of H2AX [PMID 37788138].
CYP3A7 controls production of 1,4-naphthoquinone [PMID 16243959]; 1-naphthol [PMID 16243959]; 5-Hydroxythalidomide [PMID 20443640]; dehydroepiandrosterone sulfate [PMID 15985487]; estrone [PMID 15985487].
CYP3A7 has its expression controlled by PPARA [PMID 19710929].
CYP3A7 has its state changed by CD36 [PMID 35380827]; SLC22A11 [PMID 20639259]; SLC22A12 [PMID 20639259].
CYP3A7 is affected by (2,4,5-trichlorophenoxy)acetic acid [PMID 8812189]; 17beta-estradiol [PMID 17982697, 20106945]; 2,3,7,8-tetrachlorodibenzodioxine [PMID 20106945, 21632981]; 2,4-D [PMID 8812189]; 3,3',4,4',5-pentachlorobiphenyl [PMID 21703328]; 8-Br-cAMP [PMID 22079614]; 9-cis-retinoic acid [PMID 15982314]; Aroclor 1254 [PMID 17851650]; CGP 52608 [PMID 28238834]; Heliotrine [PMID 26100227]; Lactic Acid [PMID 30851411]; N,N-diethyl-m-toluamide [PMID 27091632]; O-methyleugenol [PMID 32234424]; Omeprazole [PMID 19118567]; Thiamethoxam [PMID 28750898]; U0126 [PMID 24819614]; Vitamin E [PMID 19244175]; actinomycin D [PMID 24819614]; aflatoxin B1 [PMID 20106945, 21632981, 21641981, 22100608, 27153756]; all-trans-4-oxoretinoic acid [PMID 15982314]; all-trans-retinoic acid [PMID 15982314]; benzo[a]pyrene [PMID 21632981, 22316170, 27901495, 32234424]; beta-naphthoflavone [PMID 22258563]; bosentan [PMID 29761207]; cadmium dichloride [PMID 26314618].
CYP3A7 is affected by calcitriol [PMID 12040012, 16002434]; carbamazepine [PMID 17112801]; clotrimazole [PMID 12673034]; copper(II) sulfate [PMID 19549813]; cyclosporin A [PMID 12673034, 20106945, 25562108, 27989131]; cylindrospermopsin [PMID 23726867]; cyproconazole [PMID 29995386]; dexamethasone [PMID 15629111, 19118567, 24146111]; dicrotophos [PMID 28302478]; dimethyl sulfoxide [PMID 12843640]; diuron [PMID 8812189]; enilconazole [PMID 32201337]; estriol [PMID 28750898]; ethanol [PMID 31059573]; fenofibrate [PMID 19118567]; fipronil [PMID 27091632]; hexachlorocyclohexane [PMID 8812189]; imidacloprid [PMID 28750898]; isotretinoin [PMID 15982314]; ketoconazole [PMID 37788138]; malathion [PMID 37047231]; monocrotaline [PMID 32682830]; obeticholic acid [PMID 27939613]; paracetamol [PMID 22230336, 26497421, 29067470]; parathion [PMID 17982697].
CYP3A7 is affected by pentachlorophenol [PMID 8812189]; perfluorohexanesulfonic acid [PMID 36638633]; perfluorononanoic acid [PMID 36638633]; perfluorooctane-1-sulfonic acid [PMID 36638633]; perfluorooctanoic acid [PMID 36638633, 37302725]; phenobarbital [PMID 19084549, 19118567, 19159669, 22258563, 35881160]; phenytoin [PMID 12673034]; pirinixic acid [PMID 19710929]; rifampicin [PMID 12673034, 19118567, 22258563, 24146111, 24552687, 32682830]; ritonavir [PMID 33821626]; rotenone [PMID 29955902]; senecionine [PMID 26100227]; silicon dioxide [PMID 25895662]; sodium arsenite [PMID 29301061]; tebuconazole [PMID 30458266]; thiacloprid [PMID 28750898, 32201337]; troglitazone [PMID 15618651]; urethane [PMID 28818685]; valproic acid [PMID 29154799]; vanadyl sulfate [PMID 16330358]; zoledronic acid [PMID 24714768].
CYP3A7 is in a complex with RORA.